MNXR151714: 3-mercaptopyruvate sulfurtransferase

Reaction: 2-oxo-3-sulfanylpropanoate + hydrogen cyanide = thiocyanate + H(+) + pyruvate
Mass and charge balanced.
EC numbers: 2.8.1.2 (3-mercaptopyruvate sulfurtransferase)

The same reaction in each source database:
- BiGG MCPST (3-mercaptopyruvate sulfurtransferase): H+ + Pyruvate + Thiocyanate = Hydrogen cyanide + Mercaptopyruvate
- BiGG MCPST_c (3-mercaptopyruvate sulfurtransferase): Pyruvate + Thiocyanate = Hydrogen cyanide + Mercaptopyruvate
- BiGG MCPST_m (3-mercaptopyruvate sulfurtransferase): Pyruvate + Thiocyanate = Hydrogen cyanide + Mercaptopyruvate
- ModelSEED rxn02230 (3-mercaptopyruvate:cyanide sulfurtransferase; 3-mercaptopyruvate sulfurtransferase; R03106; beta-mercaptopyruvate sulfurtransferase): HCN + Mercaptopyruvate = Pyruvate + H+ + Thiocyanate
- ModelSEED rxn32855 (3-mercaptopyruvate sulfurtransferase; 3-mercaptopyruvate:cyanide sulfurtransferase; beta-mercaptopyruvate sulfurtransferase; rxn448_p): HCN + Mercaptopyruvate = Pyruvate + H+ + Thiocyanate
- ModelSEED rxn32857 (3-mercaptopyruvate sulfurtransferase; 3-mercaptopyruvate:cyanide sulfurtransferase; beta-mercaptopyruvate sulfurtransferase; rxn448_m): HCN + Mercaptopyruvate = Pyruvate + H+ + Thiocyanate
- VMH MCPST: hydrogen cyanide + 3-mercaptopyruvate => h + Pyruvate + thiocyanate
